CMP-legionaminate biosynthesis II

Source: MetaCyc pathway diagram

Processes:
1. H2O + UDP-N,N'-diacetylbacillosamine => 2,4-diacetamido-2,4,6-trideoxy-α-D-mannopyranose + UDP + H+
   catalysed by: NeuC
2. 2,4-diacetamido-2,4,6-trideoxy-α-D-mannopyranose + H2O + phosphoenolpyruvate => 5,7-diacetamido-3,5,7,9-tetradeoxy-D-glycero-D-galacto-nonulopyranosonate + phosphate
   catalysed by: LegI; NeuB
3. CTP + 5,7-diacetamido-3,5,7,9-tetradeoxy-D-glycero-D-galacto-nonulopyranosonate => CMP-N,N'-diacetyllegionaminate + diphosphate
   catalysed by: LegF; NeuA

Identifier: PWY-7131
